# deoxyamidinoproclavaminate,2-oxoglutarate:oxygen oxidoreductase (3-hydroxylating)
KEGG reaction R05466

Equation:
Deoxyguanidinoproclavaminic acid + 2-Oxoglutarate + Oxygen <=> Guanidinoproclavaminic acid + Succinate + CO2

Compounds:
Oxygen (C00007, O2)
CO2 (C00011, CO2)
2-Oxoglutarate (C00026, C5H6O5)
Succinate (C00042, C4H6O4)
Deoxyguanidinoproclavaminic acid (C06656, C9H16N4O3)
Guanidinoproclavaminic acid (C06657, C9H16N4O4)

Pathways:
Clavulanic acid biosynthesis (map00331)
Metabolic pathways (map01100)
Biosynthesis of secondary metabolites (map01110)

Modules:
Clavaminate biosynthesis, arginine + glyceraldehyde-3P => clavaminate (M00674)

Enzymes:
clavaminate synthase (EC 1.14.11.21)

Orthologs:
clavaminate synthase (cs, K12675)

Comment:
Reaction class
RC00773  C06656_C06657

Cross-references:
RHEA: 20024

References:
McGowan SJ et al. Bacterial production of carbapenems and clavams: evolution of beta-lactam antibiotic pathways. Trends Microbiol 6:203-8 (1998) PMID:9614345
